Network: ACOX2 deficiency in bile acid biosynthesis
KEGG network element N00806, Homo sapiens
Type: Variant

[Definition]
Cholesterol -- (CYP7A1,CYP7B1,CYP39A1) >> HSD3B7 >> CYP8B1 >> AKR1D1 >> AKR1C4 >> CYP27A1 >> SLC27A5 >> AMACR >> ACOX2*

[Steps]
1) Cholesterol is processed by (CYP7A1,CYP7B1,CYP39A1), then HSD3B7, then CYP8B1, then AKR1D1, then AKR1C4, then CYP27A1, then SLC27A5, then AMACR.
2) The mutant ACOX2* fails to act on the product of AMACR.

[Variants]
* 8309v1 (ACOX2*)  ACOX2 deficiency

[Metabolites]
* Cholesterol (C00187)

[Genes]
* CYP7A1; cytochrome P450 family 7 subfamily A member 1 (GeneID 1581)
* CYP7B1; cytochrome P450 family 7 subfamily B member 1 (GeneID 9420)
* CYP39A1; cytochrome P450 family 39 subfamily A member 1 (GeneID 51302)
* HSD3B7; hydroxy-delta-5-steroid dehydrogenase, 3 beta- and steroid delta-isomerase 7 (GeneID 80270)
* CYP8B1; cytochrome P450 family 8 subfamily B member 1 (GeneID 1582)
* AKR1D1; aldo-keto reductase family 1 member D1 (GeneID 6718)
* AKR1C4; aldo-keto reductase family 1 member C4 (GeneID 1109)
* CYP27A1; cytochrome P450 family 27 subfamily A member 1 (GeneID 1593)
* SLC27A5; solute carrier family 27 member 5 (GeneID 10998)
* AMACR; alpha-methylacyl-CoA racemase (GeneID 23600)
* ACOX2; acyl-CoA oxidase 2 (GeneID 8309)

[Network maps]
* Bile acid biosynthesis (nt06022)

[Diseases]
* Congenital bile acid synthesis defect (H00628)

[References]
* Monte MJ et al. ACOX2 deficiency: An inborn error of bile acid synthesis identified in an adolescent with persistent hypertransaminasemia. J Hepatol 66:581-588 (2017) doi:10.1016/j.jhep.2016.11.005
